Aurora A signaling
Signed pathway graph from NCI-PID. Organism: Homo sapiens.

mitosis promotes (+) protein catabolic process (process)
FZR1 activates or gives rise to (+) APC/C
APC/C activates or gives rise to (+) Aurora A
GSK3B activates or gives rise to (+) Aurora A
MDM2 activates or gives rise to (+) TP53
GIT1/betaPIX/PAK1 is a complex of PAK1, ARHGEF7, GIT1
PRKACA activates or gives rise to (+) Aurora A
Aurora A activates or gives rise to (+) CDC25B; NFKBIA; AKT1; TP53; HURP; CENPA
Aurora A promotes (+) proteasomal ubiquitin-dependent protein catabolic process (process)
Aurora A/BRCA1 is a complex of mitosis, Aurora A, BRCA1
Aurora A/BRCA1 promotes (+) G2/M transition of mitotic cell cycle (process)
Ajuba/Aurora A is a complex of G2 phase of mitotic cell cycle, Aurora A, JUB
Ajuba/Aurora A promotes (+) G2/M transition checkpoint (process)
G2/M transition checkpoint activates or gives rise to (+) CDC25B
Aurora A/PP2A is a complex of Aurora A, PPP2R5D
Aurora A/PP2A promotes (+) protein catabolic process (process)
HURP promotes (+) protein catabolic process (process); spindle assembly (process)
Aurora A/Antizyme1 is a complex of AURKAIP1, Antizyme1, Aurora A
Aurora A/Antizyme1 promotes (+) protein catabolic process (process)
TP53 activates or gives rise to (+) TP53
TP53 promotes (+) negative regulation of DNA binding (process); protein catabolic process (process)
PAK1/Aurora A is a complex of Aurora A, GIT1/betaPIX/PAK1
PAK1/Aurora A promotes (+) centrosome duplication (process)
GIT1/betaPIX is a complex of Aurora A, GIT1/betaPIX/PAK1
Aurora A/GADD45A is a complex of Aurora A, GADD45A
TPX2 is released or formed from RAN, Importin alpha/Importin beta/TPX2
Aurora A/TPX2 is a complex of TPX2, Aurora A
Aurora A/TPX2 promotes (+) spindle assembly (process)
Aurora A/RasGAP is a complex of RASA1, Aurora A
Aurora A/RasGAP/Survivin is a complex of G2/M transition of mitotic cell cycle, BIRC5, Aurora A/RasGAP
Aurora A/TACC1/TRAP/chTOG is a complex of Aurora A, TDRD7, chTOG, TACC1
Aurora A/TACC1/TRAP/chTOG promotes (+) spindle assembly (process)
Aurora A/CPEB is a complex of meiosis, Aurora A, CPEB
Aurora A/CPEB promotes (+) mRNA polyadenylation (process)
mitotic anaphase promotes (+) proteasomal ubiquitin-dependent protein catabolic process (process)
mitotic prometaphase activates or gives rise to (+) AURKB
NDEL1/TACC3 is a complex of Aurora A, prophase, TACC3, NDEL1
NDEL1/TACC3 promotes (+) regulation of centrosome cycle (process)
Aurora A/NDEL1/TACC3 is a complex of NDEL1/TACC3, Aurora A
AURKB activates or gives rise to (+) CENPA
CENPA activates or gives rise to (+) AURKB

Genes (30): AJUBA, AKT1, APC, ARHGEF7, AURKAIP1, AURKB, BIRC5, BRCA1, CDC25B, CENPA, CKAP5, CPEB1, DLGAP5, FZR1, GADD45A, GIT1, GSK3B, MDM2, NDEL1, NFKBIA, PAK1, PPP2R5D, PRKACA, RAN, RASA1, TACC1, TACC3, TDRD7, TP53, TPX2